KLF12: innate immunity interactions
Curated in InnateDB. Organism: Homo sapiens.

- APP physically associates with KLF12 (physical association). protein array, PMID 21832049